Organism: Schizosaccharomyces pombe
Source: Gene Ontology annotations (PomBase)

Activated targets (8):
- fsh2 (SPAC22A12.06c), serine hydrolase-like protein: target of DNA-binding transcription activator activity, RNA polymerase II-specific, mutant phenotype, PMID 26366556
- cut6 (SPAC56E4.04c), acetyl-CoA/biotin carboxylase: target of DNA-binding transcription activator activity, RNA polymerase II-specific, mutant phenotype, PMID 26366556; target of DNA-binding transcription activator activity, RNA polymerase II-specific, mutant phenotype, PMID 27687771
- lcf1 (SPBC18H10.02), long-chain-fatty-acid-CoA ligase Lcf1: target of DNA-binding transcription activator activity, RNA polymerase II-specific, mutant phenotype, PMID 26366556
- lcf2 (SPBP4H10.11c), long-chain-fatty-acid-CoA ligase: target of DNA-binding transcription activator activity, RNA polymerase II-specific, mutant phenotype, PMID 26366556
- ole1 (SPCC1281.06c), acyl-coA desaturase: target of DNA-binding transcription activator activity, RNA polymerase II-specific, mutant phenotype, PMID 26366556
- ptl1 (SPCC1450.16c), triacylglycerol lipase Ptl1: target of DNA-binding transcription activator activity, RNA polymerase II-specific, mutant phenotype, PMID 26366556
- vht1 (SPAC1B3.16c), plasma membrane vitamin H transmembrane transporter Vht1: target of DNA-binding transcription activator activity, RNA polymerase II-specific, mutant phenotype, PMID 27687771
- bio2 (SPCC1235.02), biotin synthase: target of DNA-binding transcription activator activity, RNA polymerase II-specific, mutant phenotype, PMID 27687771

Regulon: cbf11 regulon
Regulator gene: SPCC736.08, DNA-binding transcription factor, CBF1/Su(H)/LAG-1 family Cbf11
